Automatic matches of the figure's words to Homo sapiens gene names (unchecked): CGAS, CXCL10, TBK1, CCL5, IRF3, IRF1, IFNG, STAT1, TET1, NAMPT

Caption: NAMPTi, PARPi and immunotherapy. Under IFN-γ stimulation, JAK/STAT/ interferon regulatory factor-1 (IRF1) signal axis positively mediates PD-L1 expression. Inhibition of NAMPT can reduce the expression of downstream STAT1 molecules, indicating the prospect of NAD complementary therapy and immune checkpoint blocking therapy. Under the action of PARP inhibitors, the content of dsDNA in the cytoplasmic is increased, which activates the cGAS/STING pathway and leads to the generation of type 1 interferon (IFN) reaction, which on the one hand, enhances the relevant chemokines and leads to the accumulation of T cells; on the other hand, increases the expression of PD-L1 and leads to the depletion of T cells. This adverse effect can be eliminated by PD-1/PD-L1 blockade
Paper: Mechanism research and treatment progress of NAD pathway related molecules in tumor immune microenvironment. QinChen Xu, et al. Cancer Cell Int. 2022;22:242. PMC9338646, F3
Pathway figure: Mechanism research and treatment progress of NAD pathway related molecules in tumor immune microenvironment
